Pathway: L-tryptophan biosynthesis
Organism: Francisella tularensis subsp. holarctica (strain FTNF002-00 / FTA)

Class: Amino-acid biosynthesis

Sub-pathway: L-tryptophan from chorismate
Step 2 of 5: Anthranilate phosphoribosyltransferase, gene trpD (FTA_2078), UniProt A7NF00, EC 2.4.2.18
  N-(5-phospho-beta-D-ribosyl)anthranilate + diphosphate = 5-phospho-alpha-D-ribose 1-diphosphate + anthranilate [RHEA:11768]
  Cofactors: Mg(2+)
  Evidence for the pathway: by sequence model
Step 5 of 5: Tryptophan synthase alpha chain, gene trpA (FTA_0106), UniProt A7N9D1, EC 4.2.1.20
  (1S,2R)-1-C-(indol-3-yl)glycerol 3-phosphate + L-serine = D-glyceraldehyde 3-phosphate + L-tryptophan + H2O [RHEA:10532]
  Function: The alpha subunit is responsible for the aldol cleavage of indoleglycerol phosphate to indole and glyceraldehyde 3-phosphate.
  Evidence for the pathway: by sequence model
Step 5 of 5: Tryptophan synthase beta chain, gene trpB (FTA_0107), UniProt A7N9D2, EC 4.2.1.20
  (1S,2R)-1-C-(indol-3-yl)glycerol 3-phosphate + L-serine = D-glyceraldehyde 3-phosphate + L-tryptophan + H2O [RHEA:10532]
  Cofactors: pyridoxal 5'-phosphate
  Evidence for the pathway: by sequence model
